SPTLC1-SPTLC2-SPTSSA (Serine palmitoyltransferase 1, O15269, O15270, Q969W0), Homo sapiens
============================================================

Lipid metabolism enzyme curated in SwissLipids (SLC:000000002). Curated reactions: 1.

- hexadecanoyl-CoA + L-serine + H+ => CO2 + 3-dehydro-D-sphinganine + CoA [RHEA:14762]